UDP-N-acetylglucosamine 1-carboxyvinyltransferase (murA, PA4450); also called Enoylpyruvate transferase, UDP-N-acetylglucosamine enolpyruvyl transferase, EPT

Organism: Pseudomonas aeruginosa PAO1
Location: Cytoplasm (Probable)
General function: Involved in transferase activity, transferring alkyl or aryl (other than methyl) groups
Specific function: Cell wall formation. Adds enolpyruvyl to UDP-N- acetylglucosamine. Target for the antibiotic phosphomycin

Metabolites:
Inorganic phosphate; Phosphate; Phosphoenolpyruvic acid; UDP-N-Acetyl-3-(1-carboxyvinyl)-D-glucosamine; UDP-N-acetyl-α-D-glucosamine-enolpyruvate; Uridine diphosphate-N-acetylglucosamine

Gene Ontology:
Function: catalytic activity; transferase activity; transferase activity, transferring alkyl or aryl (other than methyl) groups
Process: alcohol metabolic process; amino sugar metabolic process; metabolic process; monosaccharide metabolic process; small molecule metabolic process; UDP-N-acetylgalactosamine biosynthetic process; UDP-N-acetylgalactosamine metabolic process